MNXR155487: Diacylglycerol acylhydrolase (22:6(4Z,7Z,10Z,13Z,16Z,19Z)/18:0)

Reaction: 1,2-Diacyl-sn-glycerol(22:6(4Z,7Z,10Z,13Z,16Z,19Z)/18:0) + H2O = 1-acylglycerol (22:6(4Z,7Z,10Z,13Z,16Z,19Z)) + octadecanoate
Not balanced or not checked.
Compounds:
- 1,2-Diacyl-sn-glycerol(22:6(4Z,7Z,10Z,13Z,16Z,19Z)/18:0) (MNXM1091579; biggM:12dgr226n3180)
- H2O (WATER; mnx:WATER), H2O, charge 0, SMILES [H]O[H]
- 1-acylglycerol (22:6(4Z,7Z,10Z,13Z,16Z,19Z)) (MNXM1093337; biggM:mag226n3)
- octadecanoate (MNXM236; chebi:25629), C18H35O2, charge -1, SMILES CCCCCCCCCCCCCCCCCC(=O)[O-]

The same reaction in each source database:
- BiGG DAGAH_DHA_STC_c (Diacylglycerol acylhydrolase (22:6(4Z,7Z,10Z,13Z,16Z,19Z)/18:0)): H+ + Octadecanoate (n-C18:0) + 1-acylglycerol (22:6(4Z,7Z,10Z,13Z,16Z,19Z)) = H2O H2O + 1,2-Diacyl-sn-glycerol(22:6(4Z,7Z,10Z,13Z,16Z,19Z)/18:0)
